MNXR133032: aldehyde dehydrogenase (NAD(+))

Reaction: NADH (MNXM10) + 2 H(+) (MNXM1) + nicotinate (MNXM274) = pyridine-3-carbaldehyde (MNXM79877) + NAD(+) (MNXM8) + H2O (WATER)
Mass and charge balanced.
Compounds:
- NADH (MNXM10; chebi:57945), C21H27N7O14P2, charge -2, SMILES NC(=O)C1=CN([C@@H]2O[C@H](COP(=O)([O-])OP(=O)([O-])OC[C@H]3O[C@@H](N4C=NC5=C4N=CN=C5N)[C@H](O)[C@@H]3O)[C@@H](O)[C@H]2O)C=CC1
- H(+) (MNXM1; mnx:PROTON), H, charge 1, SMILES [H+]
- nicotinate (MNXM274; chebi:32544), C6H4NO2, charge -1, SMILES O=C([O-])C1=CN=CC=C1
- pyridine-3-carbaldehyde (MNXM79877; chebi:28345), C6H5NO, charge 0, SMILES O=CC1=CC=CN=C1
- NAD(+) (MNXM8; chebi:57540), C21H26N7O14P2, charge -1, SMILES NC(=O)C1=CC=C[N+]([C@@H]2O[C@H](COP(=O)([O-])OP(=O)([O-])OC[C@H]3O[C@@H](N4C=NC5=C4N=CN=C5N)[C@H](O)[C@@H]3O)[C@@H](O)[C@H]2O)=C1
- H2O (WATER; mnx:WATER), H2O, charge 0, SMILES [H]O[H]
EC numbers: 1.2.1.3 (aldehyde dehydrogenase (NAD(+)))

The same reaction in each source database:
- SABIO-RK 6891: NAD+ + H2O + 3-Pyridinecarboxaldehyde = NADH + H+ + Nicotinate
